Organism: Homo sapiens
Category: Metabolic

Description:
Metabolites of Zalcitabine are predicted with biotransformer.

Proteins:
Cytochrome P450 1A2 (CYP1A2, P05177)

Compounds and other labels in the diagram:
Liver; Zalcitabine

References:
PMID 35536252, PMID 2575218, PMID 3755823, PMID 3462722

Pathway: Zalcitabine Predicted Metabolism Pathway (SMP0174633, PW176308)